# 17q12
Organism: Homo sapiens
Source: CancerGeneCensus, chr band

Members (6):
- CDK12, ERBB2, LASP1, MLLT6, RAD51D, TAF15